Solute carrier family 52, riboflavin transporter, member 2 (gene SLC52A2, UniProt Q9HAB3, HMDBP11947, locus 8q24.3); also called Porcine endogenous retrovirus A receptor 1, Protein GPR172A, Riboflavin transporter 3, PERV-A receptor 1, hRFT3

Organism: Homo sapiens
Specific function: Riboflavin transporter. Riboflavin transport is Na(+)-independent but moderately pH-sensitive. Activity is strongly inhibited by riboflavin analogs, such as lumiflavin. Weakly inhibited by flavin adenine dinucleotide (FAD) and flavin mononucleotide (FMN). In case of infection by retroviruses, acts as a cell receptor to retroviral envelopes similar to the porcine endogenous retrovirus (PERV-A).

Gene Ontology:
Cellular component: integral to plasma membrane
Molecular function: riboflavin transporter activity